A lipid-related gene of Caenorhabditis elegans (LIPID MAPS Proteome Database).

Catalytic Activity: Palmitoyl-CoA + [protein]-L-cysteine = [protein]-S-palmitoyl-L-cysteine + CoA.
Similarity: Belongs to the DHHC palmitoyltransferase family.
Similarity: Contains 1 DHHC-type zinc finger.
Similarity: Contains 6 ANK repeats.
Similarity: Contains DHHC-type zinc finger.
GO function: protein-cysteine S-palmitoyltransferase activity (IEA); zinc ion binding (IEA)
GO component: integral component of membrane (IEA)
Domains: Ankyrin repeat; Ankyrin repeat-containing domain; Zinc finger, DHHC-type, palmitoyltransferase

This is tag-233, Protein TAG-233 (Caenorhabditis elegans).